Reaction: Cyclohexane-1-carboxylate + CoA + ATP <=> Cyclohexane-1-carbonyl-CoA + AMP + Diphosphate
KEGG reaction R05620

Equation:
Cyclohexane-1-carboxylate + CoA + ATP <=> Cyclohexane-1-carbonyl-CoA + AMP + Diphosphate

Compounds:
- ATP (C00002, C10H16N5O13P3)
- CoA (C00010, C21H36N7O16P3S)
- Diphosphate (C00013, H4P2O7)
- AMP (C00020, C10H14N5O7P)
- Cyclohexane-1-carboxylate (C09822, C7H12O2)
- Cyclohexane-1-carbonyl-CoA (C09823, C28H46N7O17P3S)

Substrate-product pairs:
- CoA / Cyclohexane-1-carbonyl-CoA (RC00004)
- Cyclohexane-1-carboxylate / Cyclohexane-1-carbonyl-CoA (RC01438)

Pathways:
- Benzoate degradation (map00362)
- Metabolic pathways (map01100)
- Microbial metabolism in diverse environments (map01120)

Modules:
- Benzoate degradation, cyclohexanecarboxylic acid =>pimeloyl-CoA (M00540)

Enzymes:
- (EC 6.2.1.-)

Orthologs:
- cyclohexanecarboxylate-CoA ligase (aliA, K04116)

Comment:
- AliA
